One subsystem of iECED1_1282, a genome-scale metabolic model of Escherichia coli ED1a: 4 reactions and 1 gene.

reaction | equation | compartment | EC | gene rule | PMID
E. coli biomass objective function (iJO1366) - WT - with 53.95 GAM estimate | 0.000223 10-Formyltetrahydrofolate [cytosol] + 0.000223 2-Demethylmenaquinol 8 [cytosol] + 2.5e-05 [2Fe-2S] iron-sulfur cluster [cytosol] + 0.000248 [4Fe-4S] iron-sulfur cluster [cytosol] + 0.000223 5-Methyltetrahydrofolate [cytosol] + 0.000279 Acetyl-CoA [cytosol] + 0.000223 Adenosylcobalamin [cytosol] + 0.499149 L-Alanine [cytosol] + 0.000223 S-Adenosyl-L-methionine [cytosol] + 0.28742 L-Arginine [cytosol] + 0.234232 L-Asparagine [cytosol] + 0.234232 L-Aspartate [cytosol] + 54.12 ATP [cytosol] + 0.000116 Bis-molybdopterin guanine dinucleotide [cytosol] + 2e-06 Biotin [cytosol] + 0.004952 Calcium [cytosol] + 0.000223 Chorismate [cytosol] + 0.004952 Chloride [cytosol] + 0.002944 Cardiolipin (tetrahexadecanoyl, n-C16:0) [periplasm] + 0.00229 Cardiolipin (tetrahexadec-9-enoyl, n-C16:1) [periplasm] + 0.00118 Cardiolipin (tetraoctadec-11-enoyl, n-C18:1) [periplasm] + 0.000168 CoA [cytosol] + 2.4e-05 Co2+ [cytosol] + 0.008151 Core oligosaccharide lipid A [extracellular space] + 0.129799 CTP [cytosol] + 0.000674 Copper [cytosol] + 0.088988 L-Cysteine [cytosol] + 0.024805 DATP [cytosol] + 0.025612 DCTP [cytosol] + 0.025612 DGTP [cytosol] + 0.024805 DTTP [cytosol] + 0.000223 Enterochelin [cytosol] + 0.000223 FAD [cytosol] + 0.006388 Fe2+ [cytosol] + 0.007428 Iron (Fe3+) [cytosol] + 0.255712 L-Glutamine [cytosol] + 0.255712 L-Glutamate [cytosol] + 0.595297 Glycine [cytosol] + 0.154187 Glycogen [cytosol] + 0.000223 Reduced glutathione [cytosol] + 0.209121 GTP [cytosol] + 48.7529 H2O [cytosol] + 0.000223 Heme O [cytosol] + 0.092056 L-Histidine [cytosol] + 0.282306 L-Isoleucine [cytosol] + 0.18569 Potassium [cytosol] + 0.437778 L-Leucine [cytosol] + 3e-06 Lipoate (protein bound) [cytosol] + 0.333448 L-Lysine [cytosol] + 3.1e-05 Malonyl CoA [cytosol] + 0.149336 L-Methionine [cytosol] + 0.008253 Magnesium [cytosol] + 0.000223 5,10-Methylenetetrahydrofolate [cytosol] + 0.000658 Manganese [cytosol] + 7e-06 Molybdate [cytosol] + 7e-06 Molybdopterin cytosine dinucleotide [cytosol] + 7e-06 Molybdopterin guanine dinucleotide [cytosol] + 0.000223 Menaquinol 8 [cytosol] + 0.001345 Two linked disacharide tripeptide murein units (uncrosslinked, middle of chain) [periplasm] + 0.000605 Two disacharide linked murein units, tripeptide crosslinked tetrapeptide (A2pm->D-ala) (middle of chain) [periplasm] + 0.005381 Two linked disacharide tetrapeptide murein units (uncrosslinked, middle of chain) [periplasm] + 0.005448 Two disacharide linked murein units, tetrapeptide corsslinked tetrapeptide (A2pm->D-ala) (middle of chain) [periplasm] + 0.000673 Three disacharide linked murein units (tetrapeptide crosslinked tetrapeptide (A2pm->D-ala) & tetrapeptide corsslinked tetrapeptide (A2pm->D-ala)) (middle of chain) [periplasm] + 0.001787 NAD+ [cytosol] + 4.5e-05 NADH [cytosol] + 0.000112 NADP+ [cytosol] + 0.000335 NADPH [cytosol] + 0.012379 Ammonium [cytosol] + 0.000307 Nickel [cytosol] + 0.012366 Phosphatidylethanolamine (dihexadecanoyl, n-C16:0) [cytosol] + 0.031798 Phosphatidylethanolamine (dihexadecanoyl, n-C16:0) [periplasm] + 0.009618 Phosphatidylethanolamine (dihexadec-9enoyl, n-C16:1) [cytosol] + 0.024732 Phosphatidylethanolamine (dihexadec-9enoyl, n-C16:1) [periplasm] + 0.004957 Phosphatidylethanolamine (dioctadec-11-enoyl, n-C18:1) [cytosol] + 0.012747 Phosphatidylethanolamine (dioctadec-11-enoyl, n-C18:1) [periplasm] + 0.005707 Phosphatidylglycerol (dihexadecanoyl, n-C16:0) [cytosol] + 0.004892 Phosphatidylglycerol (dihexadecanoyl, n-C16:0) [periplasm] + 0.004439 Phosphatidylglycerol (dihexadec-9-enoyl, n-C16:1) [cytosol] + 0.003805 Phosphatidylglycerol (dihexadec-9-enoyl, n-C16:1) [periplasm] + 0.002288 Phosphatidylglycerol (dioctadec-11-enoyl, n-C18:1) [cytosol] + 0.001961 Phosphatidylglycerol (dioctadec-11-enoyl, n-C18:1) [periplasm] + 0.180021 L-Phenylalanine [cytosol] + 0.000223 Protoheme [cytosol] + 0.214798 L-Proline [cytosol] + 0.03327 Putrescine [cytosol] + 0.000223 Pyridoxal 5'-phosphate [cytosol] + 0.000223 Ubiquinol-8 [cytosol] + 0.000223 Riboflavin [cytosol] + 0.209684 L-Serine [cytosol] + 0.000223 Siroheme [cytosol] + 0.004126 Sulfate [cytosol] + 0.006744 Spermidine [cytosol] + 9.8e-05 Succinyl-CoA [cytosol] + 0.000223 5,6,7,8-Tetrahydrofolate [cytosol] + 0.000223 Thiamine diphosphate [cytosol] + 0.246506 L-Threonine [cytosol] + 0.055234 L-Tryptophan [cytosol] + 0.133993 L-Tyrosine [cytosol] + 5.5e-05 Undecaprenyl diphosphate [cytosol] + 0.140101 UTP [cytosol] + 0.411184 L-Valine [cytosol] + 0.000324 Zinc [cytosol] -> 53.95 ADP [cytosol] + 53.95 H+ [cytosol] + 53.9459 Phosphate [cytosol] + 0.749831 Diphosphate [cytosol] | several | - | - | -
E. coli biomass objective function (iJO1366) - core - with 53.95 GAM estimate | 0.000223 10-Formyltetrahydrofolate [cytosol] + 2.6e-05 [2Fe-2S] iron-sulfur cluster [cytosol] + 0.000223 2-Octaprenyl-6-hydroxyphenol [cytosol] + 0.00026 [4Fe-4S] iron-sulfur cluster [cytosol] + 0.513689 L-Alanine [cytosol] + 0.000223 S-Adenosyl-L-methionine [cytosol] + 0.295792 L-Arginine [cytosol] + 0.241055 L-Asparagine [cytosol] + 0.241055 L-Aspartate [cytosol] + 54.1248 ATP [cytosol] + 0.000122 Bis-molybdopterin guanine dinucleotide [cytosol] + 2e-06 Biotin [cytosol] + 0.005205 Calcium [cytosol] + 0.005205 Chloride [cytosol] + 0.000576 CoA [cytosol] + 2.5e-05 Co2+ [cytosol] + 0.133508 CTP [cytosol] + 0.000709 Copper [cytosol] + 0.09158 L-Cysteine [cytosol] + 0.026166 DATP [cytosol] + 0.027017 DCTP [cytosol] + 0.027017 DGTP [cytosol] + 0.026166 DTTP [cytosol] + 0.000223 FAD [cytosol] + 0.006715 Fe2+ [cytosol] + 0.007808 Iron (Fe3+) [cytosol] + 0.26316 L-Glutamine [cytosol] + 0.26316 L-Glutamate [cytosol] + 0.612638 Glycine [cytosol] + 0.215096 GTP [cytosol] + 48.6015 H2O [cytosol] + 0.094738 L-Histidine [cytosol] + 0.290529 L-Isoleucine [cytosol] + 0.195193 Potassium [cytosol] + 0.019456 KDO(2)-lipid IV(A) [extracellular space] + 0.450531 L-Leucine [cytosol] + 0.343161 L-Lysine [cytosol] + 0.153686 L-Methionine [cytosol] + 0.008675 Magnesium [cytosol] + 0.000223 5,10-Methylenetetrahydrofolate [cytosol] + 0.000691 Manganese [cytosol] + 7e-06 Molybdate [cytosol] + 0.013894 Two disacharide linked murein units, pentapeptide crosslinked tetrapeptide (A2pm->D-ala) (middle of chain) [periplasm] + 0.001831 NAD+ [cytosol] + 0.000447 NADP+ [cytosol] + 0.013013 Ammonium [cytosol] + 0.000323 Nickel [cytosol] + 0.017868 Phosphatidylethanolamine (dihexadecanoyl, n-C16:0) [cytosol] + 0.045946 Phosphatidylethanolamine (dihexadecanoyl, n-C16:0) [periplasm] + 0.054154 Phosphatidylethanolamine (dihexadec-9enoyl, n-C16:1) [cytosol] + 0.02106 Phosphatidylethanolamine (dihexadec-9enoyl, n-C16:1) [periplasm] + 0.185265 L-Phenylalanine [cytosol] + 0.000223 Protoheme [cytosol] + 0.221055 L-Proline [cytosol] + 0.000223 Pyridoxal 5'-phosphate [cytosol] + 0.000223 Riboflavin [cytosol] + 0.215792 L-Serine [cytosol] + 0.000223 Siroheme [cytosol] + 0.004338 Sulfate [cytosol] + 0.000223 5,6,7,8-Tetrahydrofolate [cytosol] + 0.000223 Thiamine diphosphate [cytosol] + 0.253687 L-Threonine [cytosol] + 0.056843 L-Tryptophan [cytosol] + 0.137896 L-Tyrosine [cytosol] + 5.5e-05 Undecaprenyl diphosphate [cytosol] + 0.144104 UTP [cytosol] + 0.423162 L-Valine [cytosol] + 0.000341 Zinc [cytosol] -> 53.95 ADP [cytosol] + 53.95 H+ [cytosol] + 53.9457 Phosphate [cytosol] + 0.773903 Diphosphate [cytosol] | several | - | - | -
ATP maintenance requirement | ATP + H2O -> ADP + H+ + Phosphate | cytosol | 3.6.1.5, 3.6.3.34, 3.6.3.20, 3.6.3.53, 3.6.3.8, 3.6.3.32, 3.6.4.12, 3.6.3.48, 3.6.3.40, 3.6.3.9, 3.6.3.23, 3.6.3.22, 3.6.3.54, 3.6.3.1, 3.6.1.8, 3.6.3.29, 3.6.3.17, 3.6.3.50, 3.6.3.39, 3.6.3.19, 3.6.3.4, 3.6.3.35, 3.6.3.16, 3.6.4.4, 3.6.3.37, 3.6.4.8, 3.6.3.31, 3.6.3.6, 3.6.4.5, 3.6.3.52, 3.6.3.2, 3.6.3.14, 3.6.3.51, 3.6.3.25, 3.6.3.38, 3.6.3.33, 3.6.3.43, 3.6.4.10, 3.6.4.13, 3.6.3.3, 3.6.3.10, 3.6.3.24, 3.6.3.44, 3.6.3.15, 3.6.3.5, 3.6.1.3, 3.6.1.15, 3.6.4.2, 3.6.4.3, 3.6.3.42, 3.6.3.11, 3.6.3.28, 3.6.3.30, 3.6.4.1, 3.6.4.11, 3.6.3.47, 3.6.4.6, 3.6.3.36, 3.6.3.21, 3.6.3.12, 3.6.3.18, 3.6.3.26, 3.6.3.27, 3.6.3.7, 3.6.4.9, 3.6.4.7, 3.6.3.46, 3.6.3.41, 3.6.3.49 | - | -
Nucleoside-triphosphatase (ATP) | ATP + H2O -> ADP + H+ + Phosphate | cytosol | 3.6.1.5, 3.6.3.34, 3.6.3.20, 3.6.3.53, 3.6.3.8, 3.6.3.32, 3.6.4.12, 3.6.3.48, 3.6.3.40, 3.6.3.9, 3.6.3.23, 3.6.3.22, 3.6.3.54, 3.6.3.1, 3.6.1.8, 3.6.3.29, 3.6.3.17, 3.6.3.50, 3.6.3.39, 3.6.3.19, 3.6.3.4, 3.6.3.35, 3.6.3.16, 3.6.4.4, 3.6.3.37, 3.6.4.8, 3.6.3.31, 3.6.3.6, 3.6.4.5, 3.6.3.52, 3.6.3.2, 3.6.3.14, 3.6.3.51, 3.6.3.25, 3.6.3.38, 3.6.3.33, 3.6.3.43, 3.6.4.10, 3.6.4.13, 3.6.3.3, 3.6.3.10, 3.6.3.24, 3.6.3.44, 3.6.3.15, 3.6.3.5, 3.6.1.3, 3.6.1.15, 3.6.4.2, 3.6.4.3, 3.6.3.42, 3.6.3.11, 3.6.3.28, 3.6.3.30, 3.6.4.1, 3.6.4.11, 3.6.3.47, 3.6.4.6, 3.6.3.36, 3.6.3.21, 3.6.3.12, 3.6.3.18, 3.6.3.26, 3.6.3.27, 3.6.3.7, 3.6.4.9, 3.6.4.7, 3.6.3.46, 3.6.3.41, 3.6.3.49 | rsgA [ECED1_4948] | -

Subsystem: Biomass and maintenance functions